MNXR191158: Transport of phosphatidate, mitochondrial

Reaction: 1,2-diacyl-sn-glycerol 3-phosphate [side 1] = 1,2-diacyl-sn-glycerol 3-phosphate [side 2]
Mass and charge balanced. Transport between compartments.

The same reaction in each source database:
- ModelSEED rxn13123 (Transport of phosphatidate, mitochondrial; Transport of phosphatidate; U142): 1,2-diacyl-sn-glycerol 3-phosphate [inside] = 1,2-diacyl-sn-glycerol 3-phosphate [outside]
